Formate dehydrogenase 1 (FDH1, YOR388C, UniProt Q08911); also called NAD-dependent formate dehydrogenase 1

Organism: Saccharomyces cerevisiae S288C
EC: 1.17.1.9
Location: Cytoplasm
General function: Involved in oxidoreductase activity, acting on the CH-OH group of donors, NAD or NADP as acceptor
Specific function: Formate + NAD(+) = CO(2) + NADH

Pathways
Glyoxylate and dicarboxylate metabolism (ec00630); Methane metabolism (ec00680)

Reactions
NAD + Formic acid => NADH + Carbon dioxide

Metabolites
NAD; NADH; Formic acid; NAD(+); Carbon dioxide

Gene Ontology
Function: oxidoreductase activity, acting on CH-OH group of donors; oxidoreductase activity, acting on the CH-OH group of donors, NAD or NADP as acceptor; NAD or NADH binding; catalytic activity; binding; nucleotide binding; oxidoreductase activity; cofactor binding
Process: metabolic process

References
PMID 9169874, PMID 9178506, PMID 11921099